Target: POP1
Organism: Homo sapiens
Identifier: Q99575
Protein name: Ribonucleases P/MRP protein subunit POP1

Regulation collected from pathway and interaction resources:
- ATM (Serine-protein kinase ATM) acts on POP1 [NetworKIN, SPIKE; PMID 17570479, 17525332]
- ATR (Serine/threonine-protein kinase ATR) acts on POP1 [SPIKE; PMID 18077418]
- MYC (Myc proto-oncogene protein) induces transcription of POP1 [ENCODE-proximal, HTRI, HTRIdb, DoRothEA confidence D; PMID 12695333, 18414489]
- AR (Androgen receptor) regulates transcription of POP1 [HTRIdb; PMID 20610535]
- Binding partners, no direction known: POP4 [HINT, HPRD, IntAct, SPIKE; PMID 15096576, 33961781, 16189514]; POP5 [HINT, HPRD, SPIKE; PMID 15096576, 30454648, 33961781, 17145710]; RPP25 [HINT, HPRD, IntAct, SPIKE; PMID 15096576, 30454648, 33961781, 17145710]; RPP30 [HINT, HPRD; PMID 11455963, 33961781, 35271311]; RPP38 [HINT, HPRD, SPIKE; PMID 11455963, 15096576, 16189514]; RPP40 [HPRD, SPIKE; PMID 15096576, 17145710]

Intercellular roles and location: ecm, intracellular